Transcription factor: TBX1 (T-box transcription factor 1)
Species: Homo sapiens
Database: CollecTRI
Content: signed transcription factor to target gene interactions collected from curated and text-mined resources

Activated targets (3):
- FLT4 (fms related receptor tyrosine kinase 4): ExTRI, GEREDB, SIGNOR; PMID 20439995
- AMELX (amelogenin X-linked): ExTRI, GEREDB; PMID 18572158
- SOX9 (SRY-box transcription factor 9): GEREDB; PMID 20692252

Repressed targets (2):
- CDKN1A (cyclin dependent kinase inhibitor 1A): ExTRI, NTNU curated; PMID 20816801
- PITX2 (paired like homeodomain 2): ExTRI, GEREDB; PMID 16556915, 20816801

Targets with no sign in the literature, counted as activated by default (10):
- PTGDR (prostaglandin D2 receptor): ExTRI; PMID 16897482
- EYA1 (EYA transcriptional coactivator and phosphatase 1): ExTRI; PMID 23874334
- FGF10 (fibroblast growth factor 10): GEREDB; PMID 15385444
- ARRB2 (arrestin beta 2): ExTRI; PMID 20708590
- TBX1 (T-box transcription factor 1): ExTRI; PMID 25053428
- TLX1 (T cell leukemia homeobox 1): GEREDB; PMID 15385444
- UGT1A1 (UDP glucuronosyltransferase family 1 member A1): ExTRI; PMID 11722767
- BMP4 (bone morphogenetic protein 4): ExTRI; PMID 20501333
- FGF8 (fibroblast growth factor 8): ExTRI, GEREDB; PMID 14975726, 15736267, 19389367, 20501333
- HPGDS (hematopoietic prostaglandin D synthase): ExTRI; PMID 11722767
